The cell cycle metaphase checkpoint pathway
Integrative Bioinformatics Approaches to Map Potential Novel Genes and Pathways Involved in Ovarian Cancer. S. Udhaya Kumar, et al. Front Bioeng Biotechnol. 2019;7:391. PMC6927934, Figure 6

(A) The cell cycle metaphase checkpoint pathway. (B) The APC cell cycle regulation pathway. The two top-scored regulated pathways were activated in the OC cell lines. The pathway images were generated by GeneGo Metacore™ enrichment analysis. Well-characterized proteins or protein complexes are shown as individual symbols within the image; experimental data from all the records are connected and depicted as thermometer-like figures on the maps. Upward-facing thermometers are shown in red and indicate upregulated gene transcripts. The linkage of proteins by arrows depicts the stimulatory and inhibitory effects or interaction of the encoded protein on the desired protein. The hub genes (protein families) that were involved in the canonical signaling pathways are marked in a circle (scarlet). Further explanations are provided at https://portal.genego.com/help/MC_legend.pdf.

Text mining of the figure suggests these Homo sapiens genes: APC, INCENP, MIS12, CDC20, NSL1, PMF1, DSN1, CENPB, CENPH, CENPF, PART1, PLK1, CDK1, CDC14A, RASSF1, CDK2, CDC25A, CS, SKP2, CDC6
